Pathway figure: Metabolic potential of the imperfect denitrifier Candidatus Desulfobacillus denitrificans in an anammox bioreactor
Paper: Metabolic potential of the imperfect denitrifier Candidatus Desulfobacillus denitrificans in an anammox bioreactor. Takashi Okubo, et al. Microbiologyopen. 2021 Aug;10(4):e1227. PMC8402940, F5

Caption: Variant reductive pentose phosphate cycle for CO2 fixation pathway with transaldolase substituting for the missing sedoheptulose‐bisphosphatase (missing enzyme represented by the dotted arrow). Red arrows show irreversible reactions. PRK, phosphoribulokinase; RubisCO, ribulose‐bisphosphate carboxylase/oxygenase
